# geranyl diphosphate/selenophosphate:tRNA 5-methylaminomethyl-2-thiouridine34 geranyl/selenophosphatetransferase
KEGG reaction R12580

## Equation
Selenophosphoric acid + Geranyl diphosphate + tRNA containing 5-[(methylamino)methyl]-2-thiouridylate + H2O <=> 5-Methylaminomethyl-2-selenouridine in tRNA + (2E)-3,7-Dimethylocta-2,6-diene-1-thiol + Diphosphate + Orthophosphate

## Compounds
* H2O (C00001, H2O)
* Orthophosphate (C00009, H3PO4)
* Diphosphate (C00013, H4P2O7)
* Geranyl diphosphate (C00341, C10H20O7P2)
* tRNA containing 5-[(methylamino)methyl]-2-thiouridylate (C04728, C11H18N3O8PS(C5H8O6PR)n(C5H8O6PR)n)
* Selenophosphoric acid (C05172, H3PO3Se)
* 5-Methylaminomethyl-2-selenouridine in tRNA (C22268, C11H18N3O8PSe(C5H8O6PR)n(C5H8O6PR)n)
* (2E)-3,7-Dimethylocta-2,6-diene-1-thiol (C22269, C10H18S)

## Enzymes
* tRNA 2-selenouridine synthase (EC 2.9.1.3)

## Cross-references
* RHEA: 42719
